MNXR150984: acyl-CoA (9+3)-desaturase

Reaction: (9Z)-octadecenoyl-CoA (MNXM1364155) + 2 a reduced b-type cytochrome (MNXM726611) + O2 (MNXM735438) = 2 an oxidized b-type cytochrome (MNXM726594) + (9Z,12Z)-octadecadienoyl-CoA (MNXM735506) + 2 H2O (WATER)
Not balanced or not checked.
EC numbers: 1.14.19.6 (acyl-CoA (9+3)-desaturase)

The same reaction in each source database:
- MetaCyc RXN-9601: oleoyl-CoA + 2 a ferrocytochrome b5 + dioxygen + 2 H+ => linoleoyl-CoA + 2 a ferricytochrome b5 + 2 H2O
